Biotransformation rule bt0067: secondary Amide -> Carboxylate + primary Amine (EAWAG-BBD)

Lactam -> Aminecarboxylate
Aerobic Likelihood: Neutral
EAWAG-BBD Reaction(s):
- p-Acetamidophenol (CC(=O)Nc1ccc(O)cc1) + H2O => p-Aminophenol (Nc1ccc(O)cc1) + Acetate (CC([O-])=O); catalysed by p-Acetamidophenol amidohydrolase (EC 3.5.1.-); reference: Hart A, Orr DL. Antonie Van Leeuwenhoek (1975) 41(3): 239-47.
- N-Acetylanthranilate (CC(=O)Nc1ccccc1C([O-])=O) + H2O => 2-Aminobenzoate (Nc1ccccc1C([O-])=O) + Acetate; catalysed by N-acetylanthranilate amidase (EC 3.5.1.13); reference: Kolkenbrock S, Parschat K, Beermann B, Hinz HJ, Fetzner S. J Bacteriol (2006) 188(24): 8430-40.
- 6-Aminohexanoate Cyclic Dimer (O=C1CCCCCNC(=O)CCCCCN1) + OH- => 6-Aminohexanoate Linear Dimer (NCCCCCC(=O)NCCCCCC([O-])=O); catalysed by 6-aminohexanoate-cyclic-dimer hydrolase (EC 3.5.2.12); reference: Kanagawa K, Negoro S, Takada N, Okada H. J Bacteriol (1989) 171(6): 3181-6.
- 6-Aminohexanoate Hexamer (NCCCCCC(=O)NCCCCCC(=O)NCCCCCC(=O)NCCCCCC(=O)NCCCCCC(=O)NCCCCCC([O-])=O) + OH- => 6-Aminohexanoate (NCCCCCC([O-])=O) + 6-Aminohexanoate Pentamer (NCCCCCC(=O)NCCCCCC(=O)NCCCCCC(=O)NCCCCCC(=O)NCCCCCC([O-])=O); catalysed by 6-aminohexanoate-dimer hydrolase (EC 3.5.1.46); reference: Negoro S, Taniguchi T, Kanaoka M, Kimura H, Okada H. J Bacteriol (1983) 155(1): 22-31.
- 6-Aminohexanoate Linear Dimer (NCCCCCC(=O)NCCCCCC([O-])=O) + OH- => 6-Aminohexanoate (NCCCCCC([O-])=O); catalysed by 6-aminohexanoate-dimer hydrolase (EC 3.5.1.46); reference: Negoro S, Taniguchi T, Kanaoka M, Kimura H, Okada H. J Bacteriol (1983) 155(1): 22-31.
- 6-Aminohexanoate Pentamer (NCCCCCC(=O)NCCCCCC(=O)NCCCCCC(=O)NCCCCCC(=O)NCCCCCC([O-])=O) + OH- => 6-Aminohexanoate Tetramer (NCCCCCC(=O)NCCCCCC(=O)NCCCCCC(=O)NCCCCCC([O-])=O) + 6-Aminohexanoate (NCCCCCC([O-])=O); catalysed by 6-aminohexanoate-dimer hydrolase (EC 3.5.1.46); reference: Negoro S, Taniguchi T, Kanaoka M, Kimura H, Okada H. J Bacteriol (1983) 155(1): 22-31.
- 6-Aminohexanoate Tetramer (NCCCCCC(=O)NCCCCCC(=O)NCCCCCC(=O)NCCCCCC([O-])=O) + OH- => 6-Aminohexanoate (NCCCCCC([O-])=O) + 6-Aminohexanoate Trimer (NCCCCCC(=O)NCCCCCC(=O)NCCCCCC([O-])=O); catalysed by 6-aminohexanoate-dimer hydrolase (EC 3.5.1.46); reference: Negoro S, Taniguchi T, Kanaoka M, Kimura H, Okada H. J Bacteriol (1983) 155(1): 22-31.
- 6-Aminohexanoate Trimer (NCCCCCC(=O)NCCCCCC(=O)NCCCCCC([O-])=O) + OH- => 6-Aminohexanoate Linear Dimer (NCCCCCC(=O)NCCCCCC([O-])=O) + 6-Aminohexanoate (NCCCCCC([O-])=O); catalysed by 6-aminohexanoate-dimer hydrolase (EC 3.5.1.46); reference: Negoro S, Taniguchi T, Kanaoka M, Kimura H, Okada H. J Bacteriol (1983) 155(1): 22-31.
- epsilon-Caprolactam (O=C1CCCCCN1) + H2O => 6-Aminohexanoate (NCCCCCC([O-])=O) + H+; catalysed by epsilon-caprolactam lactamase (EC 3.5.2.-); reference: Shama, G., & Wase, D. A. J. (1981). International Biodeterioration Bulletin, 17, 1-9.
- 2-Chloro-2',6'-diethylacetanilide (CCc1cccc(CC)c1NC(=O)CCl) + OH- => Chloroacetate ([O-]C(=O)CCl) + 2,6-Diethylaniline (CCc1cccc(CC)c1N); catalysed by no enzyme named; reference: Duraes Sette L, Mendonca Alves Da Costa LA, Marsaioli AJ, Manfio GP. Appl Microbiol Biotechnol (2004) 64(5): 712-7.
- N-Cyclohexylformamide (O=CNC1CCCCC1) + OH- => Formate ([O-]C=O) + Cyclohexylamine (NC1CCCCC1); catalysed by N-cyclohexylformamide amidohydrolase (EC 3.5.1.-); reference: Wackett, L. P. (2004). personal communication.
- N-(2,6-Diethylphenyl)-2-hydroxyacetamide (CCc1cccc(CC)c1NC(=O)CO) + OH- => Glycolate + 2,6-Diethylaniline (CCc1cccc(CC)c1N); catalysed by N-(2,6-diethylphenyl)-2-hydroxyacetamide hydrolase (EC 3.5.1.-); reference: Duraes Sette L, Mendonca Alves Da Costa LA, Marsaioli AJ, Manfio GP. Appl Microbiol Biotechnol (2004) 64(5): 712-7.
- Formylaminopyrimidine (Cc1ncc(CNC=O)c(N)n1) + H2O => Aminopyrimidine (Cc1ncc(CN)c(N)n1) + HCOOH; catalysed by formylaminopyrimidine amidohydrolase (EC 3.5.1.-); reference: Jenkins AH, Schyns G, Potot S, Sun G, Begley TP. Nat Chem Biol (2007) 3(8): 492-7.
- Isoniazid (NNC(=O)c1ccncc1) + H2O => Isonicotinate ([O-]C(=O)c1ccncc1) + Hydrazine; catalysed by isonicotinic acid hydrazide hydrolase (EC 3.5.1.-); reference: Gupta RC, Shukla OP. Indian J Exp Biol (1978) 16(10): 1047-51.
- 5-Oxo-4,5-dihydropyrrole-2-carboxylate ([O-]C(=O)C1=CCC(=O)N1) + H2O + H2O => 2-Oxoglutarate ([O-]C(=O)CCC(=O)C([O-])=O) + NH3; catalysed by 5-oxo-4,5-dihydropyrrole-2-carboxylate amidase (EC 3.5.2.-); via [2-Amino-4-carboxybut-2-enate]; rule bt0391: primary Imine to Aldehyde; reference: Hormann, K., & Andreesen, J. A. (1991). A flavin-dependent oxygenase reaction initiates the degradation of pyrrole-2-carboxylate in Arthrobacter strain Py1 (DSM 6386). Archives of Microbiology, 157, 43-48.
Comments:
There are separate rules for amide and urea hydrolysis. However, microbial amidases have been shown to also hydrolyze environmental urea compounds (Lechner et al., 1982).
Similarities:
bt0027: primary Amide --> Carboxylate
bt0068: N-substituted Urea derivative --> Carbamate + primary Amine
bt0243: N-substituted Amide --> Amide + Aldehyde or Ketone
bt0318: Carbamyl --> Amine + Carbonate
bt0421: Formamide --> Amine + Formate
bt0430: tertiary Amide --> Carboxylate + secondary Amine
Enzymes whose known reactions match this rule in silico (enviLink): formylmethanofuran dehydrogenase (EC 1.2.7.12);  (EC 2.3.2.-); carboxylesterase (EC 3.1.1.1);  (EC 3.4.-.-); cytosol nonspecific dipeptidase (EC 3.4.13.18); beta-Ala-His dipeptidase (EC 3.4.13.20); Xaa-Arg dipeptidase (EC 3.4.13.4); Xaa-methyl-His dipeptidase (EC 3.4.13.5); gamma-D-glutamyl-L-lysine dipeptidyl-peptidase (EC 3.4.14.13); glutamate carboxypeptidase II (EC 3.4.17.21); angiotensin-converting enzyme 2 (EC 3.4.17.23); muramoylpentapeptide carboxypeptidase (EC 3.4.17.8); glutathione gamma-glutamate hydrolase (EC 3.4.19.13); leukotriene-C4 hydrolase (EC 3.4.19.14); glucosinolate gamma-glutamyl hydrolase (EC 3.4.19.16);  (EC 3.5.1.-); 2-amino-5-formylamino-6-ribosylaminopyrimidin-4(3H)-one 5'-monophosphate deformylase (EC 3.5.1.102); N-acetyl-1-D-myo-inositol-2-amino-2-deoxy-alpha-D-glucopyranoside deacetylase (EC 3.5.1.103); chitin disaccharide deacetylase (EC 3.5.1.105); N-formylmaleamate deformylase (EC 3.5.1.106); UDP-3-O-acyl-N-acetylglucosamine deacetylase (EC 3.5.1.108); penicillin amidase (EC 3.5.1.11); 2'-N-acetylparomamine deacetylase (EC 3.5.1.112); 2'''-acetyl-6'''-hydroxyneomycin C deacetylase (EC 3.5.1.113); gamma-glutamyl hercynylcysteine S-oxide hydrolase (EC 3.5.1.118); biotinidase (EC 3.5.1.12); gamma-glutamylanilide hydrolase (EC 3.5.1.123); N2-acetyl-L-2,4-diaminobutanoate deacetylase (EC 3.5.1.125); deaminated glutathione amidase (EC 3.5.1.128); N-acetylanthranilate amidase (EC 3.5.1.13); (indol-3-yl)acetyl-L-aspartate hydrolase (EC 3.5.1.134); N4-acetylcytidine amidohydrolase (EC 3.5.1.135); N-acyl-aliphatic-L-amino acid amidohydrolase (EC 3.5.1.14); aspartoacylase (EC 3.5.1.15); acetylornithine deacetylase (EC 3.5.1.16); acyl-lysine deacylase (EC 3.5.1.17); succinyl-diaminopimelate desuccinylase (EC 3.5.1.18); N-acetyl-beta-alanine deacetylase (EC 3.5.1.21); pantothenase (EC 3.5.1.22); choloylglycine hydrolase (EC 3.5.1.24); N-acetylglucosamine-6-phosphate deacetylase (EC 3.5.1.25); N4-(beta-N-acetylglucosaminyl)-L-asparaginase (EC 3.5.1.26); formylmethionine deformylase (EC 3.5.1.31); hippurate hydrolase (EC 3.5.1.32); N-acetylglucosamine deacetylase (EC 3.5.1.33); N-methyl-2-oxoglutaramate hydrolase (EC 3.5.1.36); alkylamidase (EC 3.5.1.39); acylagmatine amidase (EC 3.5.1.40); 6-aminohexanoate-dimer hydrolase (EC 3.5.1.46); N-acetyldiaminopimelate deacetylase (EC 3.5.1.47); acetylspermidine deacetylase (EC 3.5.1.48); 4-acetamidobutyryl-CoA deacetylase (EC 3.5.1.51); acetylputrescine deacetylase (EC 3.5.1.62); 4-acetamidobutyrate deacetylase (EC 3.5.1.63); theanine hydrolase (EC 3.5.1.65); N-formylglutamate deformylase (EC 3.5.1.68); N-feruloylglycine deacylase (EC 3.5.1.71); D-benzoylarginine-4-nitroanilide amidase (EC 3.5.1.72); chenodeoxycholoyltaurine hydrolase (EC 3.5.1.74); glutathionylspermidine amidase (EC 3.5.1.78); formylaspartate deformylase (EC 3.5.1.8); (S)-N-acetyl-1-phenylethylamine hydrolase (EC 3.5.1.85); arylformamidase (EC 3.5.1.9); N-substituted formamide deformylase (EC 3.5.1.91); pantetheine hydrolase (EC 3.5.1.92); glutaryl-7-aminocephalosporanic-acid acylase (EC 3.5.1.93); gamma-glutamyl-gamma-aminobutyrate hydrolase (EC 3.5.1.94); N-malonylurea hydrolase (EC 3.5.1.95); succinylglutamate desuccinylase (EC 3.5.1.96); fatty acid amide hydrolase (EC 3.5.1.99);  (EC 3.5.2.-); barbiturase (EC 3.5.2.1); creatininase (EC 3.5.2.10); L-lysine-lactamase (EC 3.5.2.11); 6-aminohexanoate-cyclic-dimer hydrolase (EC 3.5.2.12); 2,5-dioxopiperazine hydrolase (EC 3.5.2.13); N-methylhydantoinase (ATP-hydrolysing) (EC 3.5.2.14); streptothricin hydrolase (EC 3.5.2.19); dihydropyrimidinase (EC 3.5.2.2); isatin hydrolase (EC 3.5.2.20); dihydroorotase (EC 3.5.2.3); carboxymethylhydantoinase (EC 3.5.2.4); allantoinase (EC 3.5.2.5); 5-oxoprolinase (ATP-hydrolysing) (EC 3.5.2.9); GTP cyclohydrolase I (EC 3.5.4.16).